4-diethoxyphosphorylmethyl-N-(4-bromo-2-cyanophenyl)benzamide
organism not stated, Comparative Toxicogenomics Database, MeSH C082137

4-diethoxyphosphorylmethyl-N-(4-bromo-2-cyanophenyl)benzamide results in increased activity of protein:
- LPL (PMID 10628360)
